Organism: Bacillus subtilis 168
Source: SubtiWiki

Genes in order:
1. psdA (BSU_34700): ABC transporter (ATP-binding protein)
2. psdB (BSU_34690): ABC transporter (permease)

Activated by: psdR
Sigma factor: sigA

Operon: psdA to psdB operon
